A KEGG ortholog group

## Functional classification
KEGG Orthology (KO) > Not Included in Pathway or Brite > Unclassified: metabolism > Secondary metabolism

Name of this ortholog: putative oxidoreductase
KEGG ortholog K18536
Symbol: thnD

## Cross-references
COG: COG0604

## References
Nunez LE et al. The biosynthetic gene cluster for the beta-lactam carbapenem thienamycin in Streptomyces cattleya. Chem Biol 10:301-11 (2003) PMID:12725858
